MNXR206276: reaction in the MetaNetX namespace

Reaction: Lysopc A C28:1 (Delta 5) (MNXM1560715) [side 1] = Lysopc A C28:1 (Delta 5) (MNXM1560715) [side 2]
Mass and charge balanced. Transport between compartments.
Compounds:
- Lysopc A C28:1 (Delta 5) (MNXM1560715; vmhM:pcholn281_hs), C36H73NO7P, charge 1, SMILES CCCCCCCCCCCCCCCCCCCCCCC=CCCCC(=O)OCC(O)COP(=O)(O)OCC[N+](C)(C)C

The same reaction in each source database:
- VMH PCHOLN281_HSte: Lysopc A C28:1 (Delta 5) [extracellular] => Lysopc A C28:1 (Delta 5) [cytosol]
